colicin immunity protein (PA0984)

Organism: Pseudomonas aeruginosa PAO1
Location: Cytoplasmic Membrane
General function: bacteriocin immunity
Specific function: toxic substance binding